YwzG regulon
Streptococcus uberis 0140J, RegPrecise 3

Biological process: Transport
Regulator family: PadR
Regulator locus tag: SUB1811
Regulog: YwzG - Streptococcaceae
Regulator type: Transcription factor
Regulation mode: repressor
Size: 3 genes in 1 operons
Method: comparative genomics reconstruction; positions are relative to the first gene's start codon

Regulated operons:
Operon ywzG-lp_3217-lp_3218
  Sites: TATATAATATTTTTACATA at -108 (score 6.3); TATATAAAATTTATATATA at -35 (score 6.8)
  ywzG (SUB1811): Predicted transcriptional regulator, PadR family
  lp_3217 (SUB1812): Predicted integral membrane protein
  lp_3218 (SUB1813): Conserved hypothetical protein
